Candidate Homo sapiens genes, from OCR of the figure and alias matching: FOXO1, FOXO3, SIRT1

Caption: Aging is a complicated process, often characterized by increased ROS and inflammation. Whether this increase is a cause or an effect is still unclear. There is evidence that aging and increased ROS production lead to impaired FOXO1, AMPK, and SIRT1 signaling, possibly leading to a decrease in the catabolic pathways promoting obesity. In addition, leptin resistance is associated with aging and may further dampen catabolic signaling, which may lead to more inflammation and ROS production. AMPK, 5′AMP-activated protein kinase; GSH, reduced glutathione; IL, interleukin; NADPH, nicotinamide adenine dinucleotide phosphate; NF-κB, nuclear factor kappa B; ROS, reactive oxygen species; SIRT1, silent mating type information regulator 2 homolog 1; TNF-α, tumour necrosis factor-α. [Colour online.]
Paper: Intracerebroventricular tempol administration in older rats reduces oxidative stress in the hypothalamus but does not change STAT3 signalling or SIRT1/AMPK pathway. Hale Z. Toklu, et al. Appl Physiol Nutr Metab. ;42(1):59-67. PMC5522741, Fig. 1
Pathway figure: Aging is a complicated process, often characterized by increased ROS and inflammation
